9,11alpha-Epoxypregn-4-ene-3,20-dione (cpd02681) in ModelSEED biochemistry

formula C21H28O3, charge 0, mass 328.0; SMILES CC(=O)[C@H]1CC[C@H]2[C@@H]3CC=C4CC(=O)CC[C@]4(C)[C@]34O[C@@H]4C[C@]12C; InChIKey TYGDCCMZJIHMMW-OUZKAEIWSA-N

Synonyms: 9,11-alpha-epoxypregn-4-ene-3,20-dione; 9,11alpha-dihydrooxireno[2',3':9,11]pregn-4-ene-3,20-dione

KEGG C04379; MetaCyc 911-ALPHA-EPOXYPREGN-4-ENE-320-DIONE; ChEBI 17206

Formed in:
- O2 + Pregna-4,9(11)-diene-3,20-dione + AH2 <=> H2O + 9,11alpha-Epoxypregn-4-ene-3,20-dione + A (rxn06676, EC 1.14.99.24)
- O2 + Pregna-4,9(11)-diene-3,20-dione + Donor-H2 <=> H2O + 9,11alpha-Epoxypregn-4-ene-3,20-dione + Acceptor (rxn27217, EC 1.14.99.24)
- O2 + 2 H+ + Donor-H2 + pregna-4,9(11)-diene-3,20-dione <=> H2O + 9,11alpha-Epoxypregn-4-ene-3,20-dione + Sulfur-Acceptors (rxn49284)